Reaction: UDP-galactose + 3-O-beta-D-Glucopyranosyl-sn-1,2-dioleoylglycerol <-> UDP + 3-O-beta-(D-Galactopyranosyl-beta(1->6)-D-glucopyranosyl)-sn-1,2-dioleoylglycerol (SABIO-RK)

Mycoplasma genitalium: Hexosyltransferases (EC 2.4.1), MG335.2 (Q9ZB73). Source: Expression and characterization of a Mycoplasma genitalium glycosyltransferase in membrane glycolipid biosynthesis: potential target against mycoplasma infections (PMID 21835921).
  - 3-O-beta-D-Glucopyranosyl-sn-1,2-dioleoylglycerol + UDP-galactose => UDP + 3-O-beta-(D-Galactopyranosyl-beta(1->6)-D-glucopyranosyl)-sn-1,2-dioleoylglycerol; rate law Michaelis-Menten; recombinant; pH 8, 35 °C; concentration(3-O-beta-D-Glucopyranosyl-sn-1,2-dioleoylglycerol) 0.00125 M, kcat/Km(UDP-galactose) 63 ± 9 M^-1 s^-1, concentration(UDP-galactose) 0 to 0.001 M, kcat 0.03 ± 0.001 s^-1, Km(UDP-galactose) 0.000479 ± 5e-05 M, concentration(unknown compound) 5e-08 to 3.5e-07 M
  - 3-O-beta-D-Glucopyranosyl-sn-1,2-dioleoylglycerol + UDP-galactose => 3-O-beta-(D-Galactopyranosyl-beta(1->6)-D-glucopyranosyl)-sn-1,2-dioleoylglycerol + UDP; rate law Michaelis-Menten; recombinant; pH 8, 35 °C; kcat 0.023 ± 0.001 s^-1, concentration(UDP-galactose) 0.001 M, Km(3-O-beta-D-Glucopyranosyl-sn-1,2-dioleoylglycerol) 9e-05 M, concentration(3-O-beta-D-Glucopyranosyl-sn-1,2-dioleoylglycerol) 0 to 0.1, concentration(unknown compound) 5e-08 to 3.5e-07 M